# Profilin 2 complex
Organism: Mus musculus
Source: CORUM 5.0

Subunits:
- Actb
- Cyfip1
- Dnm1
- Hspa8
- Nckap1
- Pfn2
- Rock2
- Syn1
- Syn2